Organism: Streptococcus agalactiae serotype V (strain ATCC BAA-611 / 2603 V/R)

Sub-pathway: sn-glycerol 3-phosphate from glycerol
Step 1 of 1: Glycerol kinase, gene glpK (SAG0273), UniProt Q8E1T0, EC 2.7.1.30
  glycerol + ATP = sn-glycerol 3-phosphate + ADP + H(+) [RHEA:21644]
  Regulation: Activated by phosphorylation and inhibited by fructose 1,6-bisphosphate (FBP).
  Evidence for the pathway: by sequence model

Pathway: glycerol degradation via glycerol kinase pathway (polyol metabolism) in Streptococcus agalactiae serotype V (strain ATCC BAA-611 / 2603 V/R).
